Organism: Homo sapiens

Regulation collected from pathway and interaction resources:
MAP3K1 (Mitogen-activated protein kinase kinase kinase 1) acts on [this gene product] [PhosphoPoint, SPIKE; PMID 14743216, 17145710]
RIPK3 (Receptor-interacting serine/threonine-protein kinase 3) acts on [this gene product] [PhosphoPoint, SPIKE; PMID 14743216, 17145710]
Binding partners, no direction known: GABARAP [SPIKE; PMID 20562859]; GABARAPL1 [SPIKE; PMID 20562859]; GABARAPL2 [SPIKE; PMID 20562859]; HADHB [HINT, IntAct; PMID 29915090, 30850536, 33961781]; MAP1LC3A [SPIKE; PMID 20562859]; MAP1LC3B [SPIKE; PMID 20562859]

Intercellular roles and location: intracellular

Target: HADHA
Identifier: P40939
Protein name: Trifunctional enzyme subunit alpha, mitochondrial